Relations of Homo sapiens ALPP in HumanCyc, through Pathway Commons
These relations were computed from reaction records, so a cited paper may support only one of the underlying steps.

ALPP catalyses a step that precedes the step catalysed by SULT1C3; SULT1E1.
ALPP controls consumption of phosphate monoester.
ALPP controls production of alcohol.